Text mining of the figure suggests these Mus musculus genes: ac, Tlr4, ci

Caption: Effects of repeated morphine treatment on glial and neuronal signaling in the PAG. Chronic morphine treatment induces several side effects that block opioid-induced decreases in GABAergic interneuron activity at the neuronal level, postsynaptically. This includes the uncoupling of MOPr from G-protein mediated effects on GIRK channels and AC. This results in an upregulation of cAMP. Uncoupling also occurs in the presynaptic region, blocking the Gβγ mediated inhibition of calcium channels and PLA mediated activation of Kv channels. In this state, binding of opioids to MOPr no longer results in suppression of GABA release. At the level of glial signaling, upon repeated treatment with morphine, there is a rapid upregulation of TLR4 on astrocytes and microglia within the PAG, resulting in an increase in excitatory cytokine release, as well as a switch from Gi/o to Gs coupling at MOPr, resulting in an overall increase in excitatory tone that is correlated with opioid tolerance.
Paper: The Contribution of the Descending Pain Modulatory Pathway in Opioid Tolerance. Lindsay M. Lueptow, et al. Front Neurosci. 2018;12:886. PMC6278175, F2
Pathway figure: Repeated morphine treatment on glial and neuronal signaling in the PAG
